MNXR153662: Glycolipid 16-alpha-D-mannosyltransferase

Reaction: PIM2 + GDP-alpha-D-mannose = GDP + Phosphatidylinositol mannoside tri-mannose (tuberculosis)
Not balanced or not checked.

The same reaction in each source database:
- BiGG G16MTM7: GDP C10H12N5O11P2 + H+ + Phosphatidylinositol mannoside tri-mannose (tuberculosis) = GDP-D-mannose + Phosphatidylinositol mannoside di-mannose (tuberculosis)
- ModelSEED rxn10701 (Glycolipid 16-alpha-D-mannosyltransferase; G16MTM7): GDP-mannose + phosphatidylinositol mannoside di-mannose (tuberculosis) = GDP + phosphatidylinositol mannoside tri-mannose (tuberculosis)
